4-acetamidobutyrate deacetylase
Rhea reaction RHEA:42512

Enzyme classification: EC 3.5.1.63, 4-acetamidobutyrate deacetylase
Equation: 5-acetamidopentanoate + H2O = 5-aminopentanoate + acetate
Left side:
- 5-acetamidopentanoate: CHEBI:79193; formula C7H12NO3, charge -1; SMILES CC(=O)NCCCCC(=O)[O-]
- H2O [water]: CHEBI:15377; formula H2O, charge 0; SMILES O
Right side:
- 5-aminopentanoate [5-aminopentanoic acid zwitterion]: CHEBI:356010; formula C5H11NO2, charge 0; SMILES [NH3+]CCCCC(=O)[O-]
- acetate: CHEBI:30089; formula C2H3O2, charge -1; SMILES CC(=O)[O-]
Reaction SMILES (left to right): CC(=O)NCCCCC(=O)[O-].[H]O[H]>>[NH3+]CCCCC(=O)[O-].CC(=O)[O-]
Status: approved, chemically balanced.
Cross-references: MetaCyc AMVAL-RXN; KEGG R02276
